Reaction: L-histidine + 2-oxobutanoate = alpha-aminobutyric acid + Keto-Acid
Not balanced or not checked.
Compounds:
- L-histidine (MNXM1107769; chebi:57595), C6H9N3O2, charge 0, SMILES [NH3+][C@@H](CC1=CNC=N1)C(=O)[O-]
- 2-oxobutanoate (MNXM159; chebi:16763), C4H5O3, charge -1, SMILES CCC(=O)C(=O)[O-]
- alpha-aminobutyric acid (MNXM15850; chebi:35621), C4H9NO2, charge 0, SMILES CCC(N)C(=O)O
- Keto-Acid (MNXM162544; seedM:cpd29316)

The same reaction in each source database:
- SABIO-RK: 2-Oxobutyrate + Histidine = Aminobutyrate + Ketoacid

Names: kynurenine--oxoglutarate transaminase
EC numbers: 2.6.1.7 (kynurenine--oxoglutarate transaminase)
Source identifiers: SABIO-RK 7005
MetaNetX MNXR133119
